Curated chemical-gene interactions, Comparative Toxicogenomics Database
Organism: Aedes aegypti

Interactions in context:
- PARA protein affects the susceptibility to the compound (PMID 29064635)

Compound: cypermethrin (MeSH C017160)
